Organism: Homo sapiens

Steps in order:

(1) Binding
Reaction: JAK_Yp {phosphorylated} [plasma membrane (extrinsic to internal side of plasma membrane)] + SOCS1 [cytosol] -> JAK:SOCS1 [plasma membrane (extrinsic to internal side of plasma membrane)]
Where:
  JAK_Yp: family of Homo sapiens JAK1, JAK3, TYK2, JAK2; Drosophila melanogaster hop
  SOCS1: any of SOCS1
  JAK:SOCS1 = complex of SOCS1, JAK_Yp {phosphorylated}
Evidence (PubMed): 14607831, 15541651
Leads to: step 2

(2) Ubiquitination
Reaction: JAK_Yp {phosphorylated} -> JAK_Yp_Ub {2 x ubiquitinated, phosphorylated}
Compartment: plasma membrane (extrinsic to internal side of plasma membrane)
Catalysed by: SOCS1
Where:
  JAK_Yp_Ub: family of Homo sapiens JAK1, JAK3, TYK2, JAK2; Drosophila melanogaster hop
Evidence (PubMed): 14607831, 15541651
Leads to: step 3

(3) Proteasome degradation
Reaction: JAK_Yp_Ub {2 x ubiquitinated, phosphorylated} -> (degraded)
Compartment: plasma membrane (extrinsic to internal side of plasma membrane)
Catalysed by: 26S proteasome [cytosol]
Evidence (PubMed): 14607831, 15541651

Members (5): JAK1, JAK2, JAK3, SOCS1, TYK2
Drosophila melanogaster genes: hop

Name of the pathway: JAK degradation signaling ( JAK-STAT pathway and regulation pathway Diagram )
INOH (Pathway Commons 12) P150

Evidence (PubMed): 14607831, 15541651